3-(4-methylphenylsulfonyl)-2-propenenitrile
Rattus norvegicus, Comparative Toxicogenomics Database, MeSH C434003

3-(4-methylphenylsulfonyl)-2-propenenitrile results in decreased expression of protein:
- Rela (PMID 29426002)

Interactions in context:
- 3-(4-methylphenylsulfonyl)-2-propenenitrile inhibits the reaction [Cadmium Chloride results in increased expression of ABCB1] (PMID 10636889)
- 3-(4-methylphenylsulfonyl)-2-propenenitrile inhibits the reaction [T-2 Toxin results in decreased expression of AKNA mRNA] (PMID 29079362)
- 3-(4-methylphenylsulfonyl)-2-propenenitrile inhibits the reaction [Curcumin results in increased expression of AKR1B1 mRNA] (PMID 18588981)
- 3-(4-methylphenylsulfonyl)-2-propenenitrile inhibits the reaction [Curcumin results in increased expression of AKR1B1 protein] (PMID 18588981)
- 3-(4-methylphenylsulfonyl)-2-propenenitrile inhibits the reaction [NFE2L2 protein results in increased expression of AKR1B1 mRNA] (PMID 18588981)
- 3-(4-methylphenylsulfonyl)-2-propenenitrile inhibits the reaction [NFE2L2 protein results in increased expression of AKR1B1 protein] (PMID 18588981)
- 3-(4-methylphenylsulfonyl)-2-propenenitrile inhibits the reaction [Cyclosporine results in increased expression of EDNRB mRNA] (PMID 25772258)
- 3-(4-methylphenylsulfonyl)-2-propenenitrile inhibits the reaction [Cyclosporine results in increased expression of EDNRB protein] (PMID 25772258)
- 3-(4-methylphenylsulfonyl)-2-propenenitrile inhibits the reaction [T-2 Toxin results in decreased expression of GH1 mRNA] (PMID 29079362)
- 3-(4-methylphenylsulfonyl)-2-propenenitrile inhibits the reaction [Sorafenib results in increased secretion of HMGB1 protein] (PMID 38884142)
- 3-(4-methylphenylsulfonyl)-2-propenenitrile inhibits the reaction [Resveratrol results in increased expression of HMOX1 mRNA] (PMID 15965080)
- 3-(4-methylphenylsulfonyl)-2-propenenitrile inhibits the reaction [Diclofenac promotes the reaction [[TNF protein co-treated with IL1B protein co-treated with IFNG protein] results in increased expression of NOS2 mRNA]] (PMID 23395999)
- 3-(4-methylphenylsulfonyl)-2-propenenitrile inhibits the reaction [[TNF protein co-treated with IL1B protein co-treated with IFNG protein] results in increased expression of NOS2 mRNA] (PMID 23395999)
- 3-(4-methylphenylsulfonyl)-2-propenenitrile inhibits the reaction [Freund's Adjuvant results in increased expression of IL17A protein] (PMID 27613480)
- 3-(4-methylphenylsulfonyl)-2-propenenitrile inhibits the reaction [lead acetate results in increased expression of IL1B protein] (PMID 22728154)
- 3-(4-methylphenylsulfonyl)-2-propenenitrile inhibits the reaction [T-2 Toxin results in increased expression of IL1B mRNA] (PMID 29079362)
- 3-(4-methylphenylsulfonyl)-2-propenenitrile inhibits the reaction [lead acetate results in increased expression of IL6 protein] (PMID 22728154)
- 3-(4-methylphenylsulfonyl)-2-propenenitrile inhibits the reaction [T-2 Toxin results in increased expression of MMP9 mRNA] (PMID 29079362)
- 3-(4-methylphenylsulfonyl)-2-propenenitrile inhibits the reaction [TNF protein results in increased expression of and results in increased secretion of MMP9 protein] (PMID 23774252)
- 3-(4-methylphenylsulfonyl)-2-propenenitrile inhibits the reaction [TNF protein results in increased expression of MMP9 mRNA] (PMID 23774252)
- 3-(4-methylphenylsulfonyl)-2-propenenitrile inhibits the reaction [Acrylamide results in increased expression of NFE2L2 protein] (PMID 29426002)
- 3-(4-methylphenylsulfonyl)-2-propenenitrile inhibits the reaction [TNF protein results in increased activity of [RELA protein binds to NFKB1 protein]] (PMID 15282405)
- 3-(4-methylphenylsulfonyl)-2-propenenitrile inhibits the reaction [Cadmium Chloride results in increased degradation of NFKBIA protein] (PMID 10636889)
- 3-(4-methylphenylsulfonyl)-2-propenenitrile inhibits the reaction [Triglycerides promotes the reaction [Lipopolysaccharides results in increased expression of NOS2 protein]] (PMID 18710323)
- 3-(4-methylphenylsulfonyl)-2-propenenitrile inhibits the reaction [Freund's Adjuvant results in increased expression of PTGS2 protein] (PMID 27613480)
- 3-(4-methylphenylsulfonyl)-2-propenenitrile inhibits the reaction [lead acetate results in increased expression of PTGS2 protein] (PMID 22728154)
- 3-(4-methylphenylsulfonyl)-2-propenenitrile inhibits the reaction [Acrylamide results in increased expression of RELA protein] (PMID 29426002)
- 3-(4-methylphenylsulfonyl)-2-propenenitrile inhibits the reaction [Cyclosporine affects the localization of RELA protein] (PMID 25772258)
- 3-(4-methylphenylsulfonyl)-2-propenenitrile inhibits the reaction [Freund's Adjuvant results in increased expression of and results in increased phosphorylation of RELA protein] (PMID 27613480)
- 3-(4-methylphenylsulfonyl)-2-propenenitrile inhibits the reaction [Sorafenib results in increased phosphorylation of RELA protein] (PMID 38884142)
- 3-(4-methylphenylsulfonyl)-2-propenenitrile inhibits the reaction [TNF protein results in increased phosphorylation of and affects the localization of RELA protein] (PMID 23774252)
- 3-(4-methylphenylsulfonyl)-2-propenenitrile inhibits the reaction [cupric chloride results in increased secretion of TNF protein] (PMID 24530511)
- 3-(4-methylphenylsulfonyl)-2-propenenitrile inhibits the reaction [Freund's Adjuvant results in increased expression of TNF protein] (PMID 27613480)
- 3-(4-methylphenylsulfonyl)-2-propenenitrile inhibits the reaction [lead acetate results in increased expression of TNF protein] (PMID 22728154)
- 3-(4-methylphenylsulfonyl)-2-propenenitrile inhibits the reaction [Freund's Adjuvant results in increased expression of TNFSF11 protein] (PMID 27613480)

Effects on cell and tissue processes:
- 3-(4-methylphenylsulfonyl)-2-propenenitrile inhibits the reaction [cupric chloride results in increased nitric oxide biosynthetic process], in Microglia, Cell Line, Transformed (PMID 24530511)
- 3-(4-methylphenylsulfonyl)-2-propenenitrile inhibits the reaction [Cyclosporine promotes the reaction [sarafotoxins s6 results in increased vascular associated smooth muscle contraction]], in Mesenteric Arteries (PMID 25772258)
